Reaction catalysed:
- (2E,6E)-farnesyl diphosphate + ATP = (2E,6E)-farnesyl triphosphate + ADP
Rhea reactions: (2E,6E)-farnesyl diphosphate + ATP = (2E,6E)-farnesyl triphosphate + ADP (RHEA:21544)
Cofactors recorded on its proteins: Mg(2+) (6)

Swiss-Prot proteins (6 in 6 organisms):
- Bos taurus (Bovine): NME1 (P52175)
- Canis lupus familiaris (Dog) (Canis familiaris): NME1 (Q50KA9)
- Homo sapiens (Human): NME1 (P15531)
- Mus musculus (Mouse): Nme1 (P15532)
- Pongo abelii (Sumatran orangutan) (Pongo pygmaeus abelii): NME1 (Q5RC56)
- Rattus norvegicus (Rat): Nme1 (Q05982)

This is EC 2.7.4.18, farnesyl-diphosphate kinase.
Class: Transferases (EC 2.-.-.-) > Transferring phosphorus-containing groups (EC 2.7.-.-) > Phosphotransferases with a phosphate group as acceptor (EC 2.7.4.-)
Comments:
- ADP can also act as donor.
